# coniferin beta-D-glucosidase
KEGG reaction R02595

## Equation
Coniferin + H2O <=> Coniferyl alcohol + D-Glucose

## Compounds
  H2O (C00001, H2O)
  D-Glucose (C00031, C6H12O6)
  Coniferyl alcohol (C00590, C10H12O3)
  Coniferin (C00761, C16H22O8)

## Substrate-product pairs
  Coniferyl alcohol / Coniferin (RC00171)
  D-Glucose / Coniferin (RC00714)

## Pathways
  Phenylpropanoid biosynthesis (map00940)

## Enzymes
  coniferin beta-glucosidase (EC 3.2.1.126)

## Orthologs
  coniferin beta-glucosidase (K28924)

## Cross-references
  RHEA: 12255
